Transport systems of one family in the Transporter Classification Database (Pore-Forming Toxins (Proteins and Peptides)).

Cobra cardiotoxin-1 (cytotoxin CM-6), CTX1. It is a basic protein that binds to cell membranes and depolarizes cardiomyocytes. It also possesses lytic activity on many cells, including red blood cells (Chien et al. 1994). Cytotoxicity is due to pore formation and to another mechanism independent of membrane-damaging activity (Wang et al. 2006).
Example: CTX1 of Naja naja (P60305) [Snakes]
Substrates: ion, molecule
Protein: P60305 - Cytotoxin 1 - Naja kaouthia (Monocled cobra) (Naja siamensis) - Secreted
PMIDs: 1148180, 7210030, 3365434, 18381281

α-bungarotoxin isoform A31 (α-BTX A31) (blocks activity of the nicotinic acetylcholine receptor (TC #1.A.9)SnakesαBTX A31 of Bungarus multicinctus (P60615)
Substrates: ion, molecule
Protein: P60615 - Alpha-bungarotoxin - Bungarus multicinctus (Many-banded krait) - 1 TMS - Secreted
Structures: 1ABT, 1BXP, 1HAA, 1HAJ, 1HC9, 1HOY, 1IDG, 1IDH, 1IDI, 1IDL, 1IK8, 1IKC, 1JBD, 1KC4, 1KFH, 1KL8, 1L4W, 1LJZ, 1LK1, 1RGJ, 2ABX, 2BTX, 6UWZ
PMIDs: 9837992, 10497260, 5027709, 3653402, 2458724, 3401449, 9305882, 7488184, 9840221, 2476330, 3507686, 3401447, 3401448, 8241115, 9177168, 11312275, 11683996, 11381118, 11814338, 11790782, 12160749

β-cardiotoxin, CTX14, of 84 aas.
Example: CTX14 pf Ophiophagus hannah (King cobra) (Naja hannah) [Snakes]
Substrates: ion, molecule
Protein: Q2VBN7 - Beta-cardiotoxin CTX14 - Ophiophagus hannah (King cobra) (Naja hannah) - Secreted

Long neurotoxin 43, LNTX43 of 108 aa
Example: LNTX-43 of Drysdalia coronoides (White-lipped snake) (Hoplocephalus coronoides) [Snakes]
Substrates: ion, molecule
Protein: F8J2D7 - Long neurotoxin 43 - Drysdalia coronoides (White-lipped snake) (Hoplocephalus coronoides) - Secreted

Bucain of 65 aas
Example: Bucain of Bungarus candidus (Malayan krait) [Snakes]
Substrates: ion, molecule
Protein: P83346 - Bucain - Bungarus candidus (Malayan krait) - Secreted
Structures: 1VYC, 2H8U

3 finger muscarinic toxin, Mt1 of 66 aas. Shows a non-competitive interaction with adrenergic and muscarinic receptors. Binds to alpha-2b (ADRA2B) (IC50=2.3 nM), alpha-1a (ADRA1A), alpha-1b (ADRA1B), and alpha-2c (ADRA2C) adrenergic receptors. Reversibly binds to M1 (CHRM1) muscarinic acetylcholine receptors, probably by interacting with the orthosteric site.
Example: MT1 of Dendroaspis angusticeps (Eastern green mamba) (Naja angusticeps) [Snakes]
Substrates: ion, molecule
Protein: P81030 - Muscarinic toxin 1 - Dendroaspis angusticeps (Eastern green mamba) (Naja angusticeps) - Secreted
Structures: 3FEV, 3NEQ, 4DO8

α-elapitoxin 2a, Nno2a of 73 aas
Example: Nno2a of Naja oxiana (Central Asian cobra) (Oxus cobra) [Snakes]
Substrates: ion, molecule
Protein: P01382 - Alpha-elapitoxin-Nno2a - Naja oxiana (Central Asian cobra) (Oxus cobra) - Secreted
Structures: 1NTN, 1W6B

Muscarinic toxin MT7 of 88 aas and 1 TMS. Forms a complex with the M1 muscarinic receptor with subnanomorlar affinity with a very slow dissociation rate. The 3-D crystal structure is known and reveals how it inhibits agonist-mediated GTP-γ-S binding and downstream signaling (Maeda et al. 2020).
Example: MT7 of Dendroaspis angusticeps (Eastern green mamba) (Naja angusticeps)
Protein: Q8QGR0 - Muscarinic toxin 7 - Dendroaspis angusticeps (Eastern green mamba) (Naja angusticeps) - 1 TMS - Secreted
Structures: 2VLW, 3FEV, 3NEQ, 6WJC

Cytotoxin 1f of 15 aas. It shows cytolytic activity on many different cells by forming a pore in lipid membranes. In vivo, it increases heart rate or kills the animal by cardiac arrest. In addition, it binds to heparin with high affinity, interacts with Kv channel-interacting protein 1 (KCNIP1) in a calcium-independent manner, and binds to integrin alpha-V/beta-3 (ITGAV/ITGB3) with moderate affinity.
Example: Cytotoxin 1f of Naja atro (Chinese cobra)
Substrates: ion
Protein: P85429 - Cytotoxin 1f - Naja atra (Chinese cobra) - Secreted

This is The Snake Cytotoxin (SCT) Family (TC 1.C.74).